LtxC, Prenyltransferase / Geranyl transferase (MITE MITE0000277; uniprot Q5V8A6, genpept AAT12285.1)

Reaction 1: prenylation. Prenyltransferase / Geranyl transferase
  CC(C)C1C(=O)NC(CO)Cc2c[nH]c3cccc(c23)N1C => C=CC(C)(CCC=C(C)C)c1ccc2c3c(c[nH]c13)CC(CO)NC(=O)C(C(C)C)N2C (catalyze the transfer of a geranyl group to (−)-indolactam V as the final step in the biosynthesis of lyngbyatoxin A)
  reaction SMARTS: [#6:1]-[#7:2]1-[#6:17]2:[#6:22]:[#6:21]:[#6:20]:[#6:19]3:[#7:13]:[#6:12]:[#6:11](:[#6:18]:2:3)-[#6:10]-[#6:9](-[#6:14]-[#8:15])-[#7:8]-[#6:7](=[#8:16])-[#6:3]-1-[#6:4](-[#6:6])-[#6:5]>>[#6:1]-[#7:2]1-[#6:17]2:[#6:22]:[#6:21]:[#6:20](-[#6](-[#6]=[#6])(-[#6])-[#6]-[#6]-[#6]=[#6](-[#6])-[#6]):[#6:19]3:[#7:13]:[#6:12]:[#6:11](:[#6:18]:2:3)-[#6:10]-[#6:9](-[#6:14]-[#8:15])-[#7:8]-[#6:7](=[#8:16])-[#6:3]-1-[#6:4](-[#6:6])-[#6:5]
  evidence: Heterologous expression; doi:10.1021/ja047876g

References: doi:10.1021/ja047876g